Caption: A model for meiosis II activation in the C. elegans embryo. A model for the fertilization-dependent signal that specifies meiosis II is shown. Sperm provide a signal involving secreted MSP protein (blue thunderbolt), which, via interactions with gonadal sheath cells and the oocyte, triggers oocyte maturation (nuclear envelope breakdown, cytoskeletal rearrangement, assembly of MI spindle). This cell will progress to anaphase I (blue arrows), but if sperm do not enter the oocyte, the cell will abort MI and skip MII. A second signal from the sperm (yellow thunderbolt) is delivered upon fertilization. MEMI is likely a maternal component of this signal, in part because loss of MEMI also results in a skipped MII phenotype. At least one additional component of the signal is the sperm-specific PP1 phosphatase, GSP-3/4 (yellow squares), which we identified as a suppressor of hyper-morphic memi-1(sb41). The positive influence on the MEMI pathway could occur either directly via GSP-3/4 interaction, or indirectly, via another unidentified sperm factor (gray triangle). Evidence from mating experiments supports a mechanism that requires GSP-3/4 (or intermediate factor) to enter the oocyte. MEMI is required for meiosis II (orange arrow), but must be inactivated prior to mitosis (white arrows). CUL-2/ZYG-11-dependent ubiquitin-mediated degradation inactivates MEMI before mitosis. The memi-1(sb41) mutation specifically interferes with MEMI-1 protein degradation, resulting in defects during the transition to mitosis.
Paper: Maternal MEMI Promotes Female Meiosis II in Response to Fertilization in Caenorhabditis elegans. Maryam Ataeian, et al. Genetics. 2016 Dec;204(4):1461-1477. PMC5161279, F9
Pathway figure: A model for meiosis II activation in the C
